G6pdx (MGI:MGI:105979)
Organism: Mus musculus
Type: Gene Ontology causal activity model

Annotated activities:
- G6pdx has glucose-6-phosphate dehydrogenase activity; occurs in blood [direct assay: PMID 15155459]
- G6pdx has glucose-6-phosphate dehydrogenase activity [direct assay: PMID 9330624]
- G6pdx has identical protein binding; input G6pdx [physical interaction: PMID 9169132]
- G6pdx acts causally upstream of or within angiotensin-mediated vasodilation involved in regulation of systemic arterial blood pressure [mutant phenotype: PMID 15998684]
- G6pdx acts causally upstream of or within regulation of multicellular organism growth [mutant phenotype: PMID 10627286]
- G6pdx acts causally upstream of or within glutathione metabolic process [mutant phenotype: PMID 12521604]
- G6pdx acts causally upstream of or within interleukin-10 production [mutant phenotype: PMID 15817708]
- G6pdx acts causally upstream of or within angiotensin-mediated vasoconstriction involved in regulation of systemic arterial blood pressure [mutant phenotype: PMID 15998684]
- G6pdx acts causally upstream of or within NADP+ biosynthetic process [mutant phenotype: PMID 15271799]
- G6pdx acts causally upstream of or within cytokine production [mutant phenotype: PMID 15817708]
- G6pdx acts causally upstream of or within response to oxidative stress [mutant phenotype: PMID 14751857]
- G6pdx acts causally upstream of or within interleukin-12 production [mutant phenotype: PMID 15817708]
- G6pdx acts causally upstream of or within pentose biosynthetic process [direct assay: PMID 7439685]
- G6pdx acts causally upstream of or within erythrocyte development [mutant phenotype: PMID 15271799]